Curated chemical-gene interactions, Comparative Toxicogenomics Database
Organism: Pan troglodytes

Interactions in context:
- the compound inhibits the reaction [CYP3A4 protein results in increased oxidation of 7-benzyloxy-4-trifluoromethylcoumarin] (PMID 19299527)

Compound: Verapamil (MeSH D014700)
